Organism: Saccharomyces cerevisiae S288C
Source: YHTP2008, clusters from affinity purification and mass spectrometry

Subunits:
- CTF8
- DCC1

Related known complex: DNA replication factor C complex

Complex: High-throughput cluster 244